Type: synthetic organic

Targets:
Ecto-5'-Nucleotidase [NT5E] (binding; pKd 6.0; human; PROTAC degrader; PMID 42367174)
von Hippel-Lindau tumor suppressor [VHL] (binding; pKd 6.6; human; PROTAC; PMID 42367174)

Ligand: NUCC-0227579